Relations of Homo sapiens BMS1P4 in Comparative Toxicogenomics Database, through Pathway Commons
Gene-to-gene relations here were derived automatically, often by joining two papers through a shared chemical. They need not mean that one gene acts on the other.

BMS1P4 has its state changed by AQP7 [PMID 11972053, 32406909]; AQP9 [PMID 11972053, 19341753, 32406909]; AS3MT [PMID 28537708, 32406909]; CTSL [PMID 23968587, 32406909]; GSTO1 [PMID 16930657, 32406909]; PNP [PMID 12928150, 19248796, 32406909]; SLCO1B1 [PMID 16479312, 32406909].
BMS1P4 is affected by N,N-diethyl-m-toluamide [PMID 28991164]; N-Nitrosopyrrolidine [PMID 32234424]; arsenite(3-) [PMID 32406909]; fipronil [PMID 28991164]; gold molecular entity [PMID 34973136]; titanium dioxide [PMID 34973136]; valproic acid [PMID 29154799].
BMS1P4 is in a complex with G3BP1.